Diverging effects of LMW-HA and HMW-HA in neurodegeneration and AD
Matters of size: roles of hyaluronan in CNS aging and disease. Frances Tolibzoda Zakusilo, et al. Ageing Res Rev. ;72:101485-101485. PMC8903057, F4

In situations of ischemia, there is an increase in perivascular deposition of short HA polymers. HA interferes with OPC differentiation and remyelination. LMW-HA activates microglia via TLR4 and NFκB pathway, while HMW-HA blocks this activation. HMW-HA blocks cytotoxic effect of LMW-HA and is considered protective against neurodegeneration. Exogenous hyaluronidase (HYAL) treatment results in HA degradation and increased levels of GFAP and astrocyte stellation. Increased levels of astrocytic CD44 and overall HA amount have been reported in AD patients.

Text mining of the figure suggests these Homo sapiens genes: HAS1, HYAL1, TLR2, TLR4, CD44
Text mining of the figure suggests these Mus musculus genes: Has1, Hyal1, Tlr2, Tlr4, Cd44, Ad
